PI and PC transport between ER and Golgi membranes

Organism: Homo sapiens
Source: Reactome R-HSA-1483196; GO: phospholipid transport (GO:0015914)

The phosphatidylinositol transfer protein beta isoform (PITPNB) bound to phosphatidylinositol (PI) complex transports from the endoplasmic reticulum (ER) membrane to the Golgi membrane, where phosphatidylcholine (PC) is exchanged for PI. PITPNB now in complex with PC transports back to the ER membrane where PI is now exchanged for PC, and the cycle repeats. This process has been characterized in detail in bovine and rodent model systems (e.g., Wirtz et al. 2006; Ghosh and Bankaitis 2011), which provide a framework for organizing the more limited data available for the very well conserved human proteins and processes( Carvou et al. 2010, Shadan et al. 2008).
References, PMID: 16854452, 18636990, 20332109, 21915936

Part of: Glycerophospholipid biosynthesis; PI Metabolism

Steps in order, forming a cycle whose starting point here is arbitrary:

Reaction 1: PC is exchanged with PI by PITPNB
PC:PITPNB + PI -> PC + PI:PITPNB
Location: endoplasmic reticulum membrane
Catalyst: PC:PITPNB, phosphatidylcholine transfer activity (active unit: PITPNB)
At the ER membrane, phosphatidylcholine (PC) is exchanged for phosphatidylinositol (PI) within the phosphatidylinositol transfer protein beta isoform (PITPNB) complex (Tilley et al. 2004, Yoder et al. 2001, Carvou et al. 2010, Schouten et al. 2002, Vordtriede et al. 2005, Shadan et al. 2008).
Where:
  PC:PITPNB = complex of PC, PITPNB
  PC = 1,2-diacyl-sn-glycero-3-phosphocholine
  PI = 1-phosphatidyl-1D-myo-inositol(1-)
  PI:PITPNB = complex of PI, PITPNB
References, PMID: 18636990, 11980708, 20332109, 11104777, 14962392, 16274224
Follows, from another pathway: CDP-DAG is converted to PI by CDIPT (in Synthesis of PI); 1-acyl LPI is acylated to PI by MBOAT7 (in Acyl chain remodelling of PI); 2-acyl LPI is acylated to PI by MBOAT7 (in Acyl chain remodelling of PI); PI4P is dephosphorylated to PI by SACM1L at the ER membrane (in Synthesis of PIPs at the ER membrane)
Followed by: step 2
Leads on, in another pathway, to: PC is hydrolyzed to 1-acyl LPC by PLA2[6] (in Acyl chain remodelling of PC); PC is hydrolysed to 2-acyl LPC by PLA2[7] (in Acyl chain remodelling of PC); PC is hydrolyzed to 2-acyl LPC by PLA2G4C (in Acyl chain remodelling of PC); PC is hydrolyzed to PA and choline by PLD1/2 (in Synthesis of PA); PC is hydrolyzed to 1-acyl LPC by PLA2[5] (in Acyl chain remodelling of PC); PC is transphosphatidylated to PG by PLD1-4/6 (in Synthesis of PG); PC is converted to PS by PTDSS1 (in Synthesis of PS)

Reaction 2: PI:PITPNB is transported from the ER membrane to the Golgi membrane
PI:PITPNB [endoplasmic reticulum membrane] -> PI:PITPNB [Golgi membrane]
Catalyst: PI:PITPNB [endoplasmic reticulum membrane], phosphatidylinositol transfer activity (active unit: PITPNB)
The phosphatidylinositol transfer protein beta isoform (PITPNB) bound to phosphatidylinositol (PI) complex transports from the endoplasmic reticulum (ER) membrane to the Golgi membrane (Carvou et al. 2010, Yoder et al. 2001, Shadan et al. 2008).
References, PMID: 18636990, 20332109, 11104777
Followed by: step 3

Reaction 3: PI is exchanged with PC by PITPNB
PI:PITPNB + PC -> PC:PITPNB + PI
Location: Golgi membrane
Catalyst: PI:PITPNB, phosphatidylcholine transfer activity (active unit: PITPNB)
At the Golgi membrane, phosphatidylinositol (PI) is exchanged for phosphatidylcholine (PC) within the phosphatidylinositol transfer protein beta isoform (PITPNB) complex (Tilley et al. 2004, Yoder et al. 2001, Carvou et al. 2010, Schouten et al. 2002, Vordtriede et al. 2005, Shadan et al. 2008).
References, PMID: 18636990, 11980708, 20332109, 11104777, 14962392, 16274224
Follows, from another pathway: CDP-Cho and DAG are converted to PC by CHPT1 at the Golgi membrane (in Synthesis of PC)
Followed by: step 4
Leads on, in another pathway, to: PI is phosphorylated to PI4P by PI4KB at the Golgi membrane (in Synthesis of PIPs at the Golgi membrane); PI is phosphorylated to PI4P by PI4KA/2A/2B at the Golgi membrane (in Synthesis of PIPs at the Golgi membrane); PI is phosphorylated to PI3P by PIK3C2A/3 at the Golgi membrane (in Synthesis of PIPs at the Golgi membrane)

Reaction 4: PC:PITPNB is transported from the Golgi membrane to the ER membrane
PC:PITPNB [Golgi membrane] -> PC:PITPNB [endoplasmic reticulum membrane]
Catalyst: PC:PITPNB [Golgi membrane], phosphatidylcholine transfer activity (active unit: PITPNB)
The complex between phosphatidylcholine (PC) and phosphatidylinositol transfer protein beta isoform (PITPNB) transports from the Golgi membrane to the ER membrane (Carvou et al. 2010, Yoder et al. 2001, Shadan et al. 2008).
References, PMID: 18636990, 20332109, 11104777
Followed by: step 1

Members (1): PITPNB